RHEA:29359: UMP + H2O = uridine + phosphate

Left side:
- UMP [uridine 5'-monophosphate(2−)]: CHEBI:57865; formula C9H11N2O9P, charge -2; SMILES O=c1ccn([C@@H]2O[C@H](COP(=O)([O-])[O-])[C@@H](O)[C@H]2O)c(=O)[nH]1
- H2O [water]: CHEBI:15377; formula H2O, charge 0; SMILES O
Right side:
- uridine: CHEBI:16704; formula C9H12N2O6, charge 0; SMILES O=c1ccn([C@@H]2O[C@H](CO)[C@@H](O)[C@H]2O)c(=O)[nH]1
- phosphate [hydrogenphosphate]: CHEBI:43474; formula HO4P, charge -2; SMILES O=P([O-])([O-])O
Reaction SMILES (left to right): O=C1C=CN([C@@H]2O[C@H](COP(=O)([O-])[O-])[C@@H](O)[C@H]2O)C(=O)N1.[H]O[H]>>O=C1C=CN([C@@H]2O[C@H](CO)[C@@H](O)[C@H]2O)C(=O)N1.O=P([O-])([O-])O
Status: approved, chemically balanced.
Gene Ontology function: GO:0008253 5'-nucleotidase activity
Cross-references: Reactome R-HSA-109380.7; Reactome R-HSA-109449.6; EcoCyc RXN-14025; MetaCyc RXN-14025; KEGG R00963
Specific form of: a ribonucleoside 5'-phosphate + H2O = a ribonucleoside + phosphate (RHEA:12484)

Enzymes curated in Swiss-Prot (12 proteins, 7 organisms):
- Escherichia coli (strain K12): yjjG, Pyrimidine 5'-nucleotidase YjjG (P0A8Y1; experimental; PMID:15489502)
- Homo sapiens (Human): NT5E, 5'-nucleotidase (P21589; experimental; PMID:22997138, PMID:34403084); NT5C, 5'(3')-deoxyribonucleotidase, cytosolic type (Q8TCD5; by similarity); NT5M, 5'(3')-deoxyribonucleotidase, mitochondrial (Q9NPB1; experimental; PMID:10899995, PMID:16004879)
- Mus musculus (Mouse): Nt5e, 5'-nucleotidase (Q61503; by similarity); Nt5m, 5'(3')-deoxyribonucleotidase, mitochondrial (Q8VCE6; by similarity); Nt5c, 5'(3')-deoxyribonucleotidase, cytosolic type (Q9JM14; experimental; PMID:10681516)
- Bos taurus (Bovine): NT5E, 5'-nucleotidase (Q05927; by similarity)
- Rattus norvegicus (Rat): Nt5e, 5'-nucleotidase (P21588; by similarity)
- Saccharomyces cerevisiae (strain ATCC 204508 / S288c) (Baker's yeast): SMN1, 5'-nucleotidase SMN1 (P38887; by similarity)
- Schizosaccharomyces pombe (strain 972 / ATCC 24843) (Fission yeast): efn1, 5'-nucleotidase efn1 (Q9HDU9; curator inference; PMID:39660919); efn2, 5'-nucleotidase efn2 (Q9US39; curator inference; PMID:39660919)

Literature: PMID:15489502, PMID:16297670
